MNXR206909: reaction in the MetaNetX namespace

Reaction: Sm (D18:1/20:1), Sphingomyelin [side 1] + H(+) [side 2] + ADP [side 2] + phosphate [side 2] = Sm (D18:1/20:1), Sphingomyelin [side 2] + ATP [side 2] + H2O [side 2]
Mass and charge balanced. Transport between compartments.
Compounds:
- Sm (D18:1/20:1), Sphingomyelin (MNXM1560753; vmhM:sphmyln181201_hs), C43H86N2O6P, charge 1, SMILES CCCCCCCCC=CCCCCCCCCCC(O)=NC(COP(=O)(O)OCC[N+](C)(C)C)C(O)C=CCCCCCCCCCCCCC
- H(+) (MNXM1; mnx:PROTON), H, charge 1, SMILES [H+]
- ADP (MNXM40333; chebi:456216), C10H12N5O10P2, charge -3, SMILES NC1=NC=NC2=C1N=CN2[C@@H]1O[C@H](COP(=O)([O-])OP(=O)([O-])[O-])[C@@H](O)[C@H]1O
- phosphate (MNXM9; chebi:43474), HO4P, charge -2, SMILES [H]OP(=O)([O-])[O-]
- ATP (MNXM3; chebi:30616), C10H12N5O13P3, charge -4, SMILES NC1=NC=NC2=C1N=CN2[C@@H]1O[C@H](COP(=O)([O-])OP(=O)([O-])OP(=O)([O-])[O-])[C@@H](O)[C@H]1O
- H2O (WATER; mnx:WATER), H2O, charge 0, SMILES [H]O[H]

The same reaction in each source database:
- VMH SPHMYLN181201_hs_ATPt: Water [cytosol] + ATP [cytosol] + Sm (D18:1/20:1), Sphingomyelin [cytosol] => h [cytosol] + ADP [cytosol] + hydrogenphosphate [cytosol] + Sm (D18:1/20:1), Sphingomyelin [extracellular]
